An enzyme

[Reaction]
* [E2 ubiquitin-conjugating enzyme]-S-ubiquitinyl-L-cysteine + [acceptor protein]-L-lysine = [E2 ubiquitin-conjugating enzyme]-L-cysteine + [acceptor protein]-N6-ubiquitinyl-L-lysine

[Substrates]
* [E2 ubiquitin-conjugating enzyme]-S-ubiquitinyl-L-cysteine; [acceptor protein]-L-lysine

[Products]
* [E2 ubiquitin-conjugating enzyme]-L-cysteine; [acceptor protein]-N6-ubiquitinyl-L-lysine

This enzyme is RING-type E3 ubiquitin transferase.
EC 2.3.2.27
Class: Transferases > Acyltransferases > Aminoacyltransferases
Systematic name: [E2 ubiquitin-conjugating enzyme]-S-ubiquitinyl-L-cysteine:[acceptor protein] ubiquitin transferase (isopeptide bond-forming; RING-type)
Also called: RING E3 ligase (misleading); ubiquitin transferase RING E3; S-ubiquitinyl-[ubiquitin-conjugating E2 enzyme]-L-cysteine:acceptor protein ubiquitin transferase (isopeptide bond-forming, RING-type)

[Comment]
* RING E3 ubiquitin transferases serve as mediators bringing the ubiquitin-charged E2 ubiquitin-conjugating enzyme (EC 2.3.2.23) and an acceptor protein together to enable the direct transfer of ubiquitin through the formation of an isopeptide bond between the C-terminal glycine residue of ubiquitin and the epsilon-amino group of an L-lysine residue of the acceptor protein. Unlike EC 2.3.2.26, HECT-type E3 ubiquitin transferase, the RING-E3 domain does not form a catalytic thioester intermediate with ubiquitin. Many members of the RING-type E3 ubiquitin transferase family are not able to bind a substrate directly, and form a complex with a cullin scaffold protein and a substrate recognition module (the complexes are named CRL for Cullin-RING-Ligase). In these complexes, the RING-type E3 ubiquitin transferase provides an additional function, mediating the transfer of a NEDD8 protein from a dedicated E2 carrier to the cullin protein (see EC 2.3.2.32, cullin-RING-type E3 NEDD8 transferase). cf. EC 2.3.2.31, RBR-type E3 ubiquitin transferase.

[Orthologs]
* E3 ubiquitin-protein ligase ZNRF3 (ZNRF3, K16273): human ZNRF3
* Baculoviridae E3 ubiquitin-protein ligase (IAP3, K21504)
* E3 ubiquitin-protein ligase DMA1/2 (DMA1_2, K23787): budding yeast DMA1, DMA2
* E3 ubiquitin-protein ligase ZSWIM2 (ZSWIM2, K15716): human ZSWIM2
* E3 ubiquitin-protein ligase CHFR (CHFR, K10644): human CHFR; Arabidopsis AT1G47570
* E3 ubiquitin-protein ligase DCST1 (DCST1, K22375): human DCST1
* E3 ubiquitin-protein ligase RNF26 (RNF26, K15693): human RNF26
* E3 ubiquitin-protein ligase MUL1 (MUL1, K15688): human MUL1; Arabidopsis SPL2, ZCF61, DAL1
* E3 ubiquitin-protein ligase TM129 (TMEM129, K22380): human TMEM129
* E3 ubiquitin-protein ligase TRAF7 (TRAF7, RFWD1, K10646): human TRAF7
* E3 ubiquitin-protein ligase AIRP2 (AIRP2, K25840): Arabidopsis AIRP2
* tripartite motif-containing protein 4 (TRIM4, K11998): human TRIM4
* E3 ubiquitin-protein ligase RNF167 (RNF167, K15706): human RNF167
* Leporipoxvirus E3 ubiquitin-protein ligase LAP (LAP, K26516)
* E3 ubiquitin-protein ligase UBR2 (UBR2, K10626): human UBR2
* E3 ubiquitin-protein ligase BOI and related proteins (BOI, K19042): Arabidopsis AT1G10650, AT1G32740, SBP1, AT1G60610, BRG2, BRG3, AT4G17680, RING, AT4G35070, BRG1, AT5G47050
* pre-mRNA-processing factor 19 (PRPF19, PRP19, K10599): human PRPF19; budding yeast PRP19; Arabidopsis MAC3A, MAC3B
* E3 ubiquitin-protein ligase ATL6/9/15/31/42/55 (ATL6S, K10664): Arabidopsis ATL15, AT1G35330, AT1G72200, AT1G72220, AT2G20030, AT2G27940, AT2G34990, ATL9, ATL6, AT4G09110, AT4G09120, AT4G09130, AT4G28890, AT4G40070, RING1, CNI1
* U-box domain-containing protein 12/13/14 (PUB12_13_14, K27628): Arabidopsis PUB12, PUB13, PUB14, PUB15
* tripartite motif-containing protein 69 (TRIM69, K12034): human TRIM69
* E3 ubiquitin-protein ligase RNF43 (RNF43, K15694): human RNF43
* BRCA1-associated protein (BRAP, K10632): human BRAP; budding yeast ETP1; Arabidopsis BRIZ2, BRIZ1
* E3 ubiquitin-protein ligase SlrP (slrP, K23946)
* E3 ubiquitin-protein ligase RNF187 (RNF187, K15709): human RNF187
* E3 ubiquitin-protein ligase RHF (RHF, K19043): Arabidopsis RHF1A, RHF2A
* E3 ubiquitin-protein ligase ZNF598 (ZNF598, K22381): human ZNF598; budding yeast HEL2; Arabidopsis AT2G47090, AT3G62240
* tripartite motif-containing protein 25 (TRIM25, EFP, K10652): human TRIM25
* E3 ubiquitin-protein ligase Hakai (CBLL1, K15685): human CBLL1; Arabidopsis AT5G01160
* E3 ubiquitin-protein ligase SIAH1 (SIAH1, K04506): human SIAH1; Arabidopsis AT1G66620, AT1G66630, AT1G66650, AT1G66660, AT2G41980, AT3G13672, SINAT2, AT3G61790, AT4G27880, AT5G37870, AT5G37890, AT5G37900, AT5G37910, AT5G37930, AT5G53360, AT5G62800
* TNF receptor-associated factor 2 (TRAF2, K03173): human TRAF2
* E3 ubiquitin-protein ligase RLIM (RLIM, RNF12, K16271): human RLIM
* tripartite motif-containing protein 58 (TRIM58, K12027): human TRIM58
* tripartite motif-containing protein 62 (TRIM62, K12030): human TRIM62
* RING finger and CHY zinc finger domain-containing protein 1 (RCHY1, PIRH2, K10144): human RCHY1; Arabidopsis AT3G62970, AT5G18650, AT5G22920, AT5G25560
* E3 ubiquitin-protein ligase EL5 (EL5, K16286)
* E3 ubiquitin-protein ligase RNF220 (RNF220, K25174): human RNF220
* tripartite motif-containing protein 23 (TRIM23, ARFD1, K07963): human TRIM23
* E3 ubiquitin-protein ligase RNF130 (RNF130, GOLIATH, K15701): human RNF130
* E3 ubiquitin-protein ligase MARCH2/3 (MARCH2_3, K10657): human MARCHF3, MARCHF2
* U-box domain-containing protein 42/43/44 (PUB42_43_44, K28412): Arabidopsis SAUL1, AT1G68940, PUB43
* E3 ubiquitin-protein ligase LOG2 (LOG2, K27504): Arabidopsis LUL4, LOG2, LUL2, LUL1, LUL3
* E3 ubiquitin-protein ligase IpaH1.4/2.5 (ipaH1.4_2.5, K23828)
* E3 ubiquitin-protein ligase ATL23 (ATL23, K19037): Arabidopsis AT5G42200
* E3 ubiquitin-protein ligase SHPRH (SHPRH, K15710): human SHPRH; budding yeast IRC20; Arabidopsis AT2G40770
* E3 ubiquitin-protein ligase CBL-B (CBLB, K22517): human CBLB
* TRAF-interacting protein (TRAIP, TRIP, K11985): human TRAIP; Arabidopsis AT4G01270
* tripartite motif-containing protein 36 (TRIM36, K12013): human TRIM36
* tripartite motif-containing protein 68 (TRIM68, K12033): human TRIM68
* E3 ubiquitin-protein ligase ZNF645 (ZNF645, K15714): human CBLL2
* E3 ubiquitin-protein ligase RNF112 (RNF112, K25173): human RNF112
* E3 ubiquitin-protein ligase RNF25 (RNF25, AO7, K10640): human RNF25; Arabidopsis AT3G60300
* pellino (PELI, K11964): human PELI3, PELI2, PELI1
* E3 ubiquitin-protein ligase RNF181 (RNF181, K22378): human RNF181
* non-structural maintenance of chromosomes element 1 (NSMCE1, NSE1, K22817): human NSMCE1; budding yeast NSE1; Arabidopsis emb1379
* tripartite motif-containing protein 33 (TRIM33, TIF1G, K08883): human TRIM33
* E3 ubiquitin-protein ligase RNF138 (RNF138, K10668): human RNF138
* E3 ubiquitin-protein ligase UBR4 (UBR4, ZUBR1, K10691): human UBR4; Arabidopsis BIG
* E3 ubiquitin-protein ligase CBL-C (CBLC, K22518): human CBLC
* deltex (DTX, K06058): human DTX2, DTX3L, DTX1, DTX3, DTX4
* E3 ubiquitin-protein ligase ZNRF1/2 (ZNRF1_2, K10694): human ZNRF2, ZNRF1
* E3 ubiquitin-protein ligase XBAT32/33 (XBAT32_33, K19044): Arabidopsis XBAT33, XBAT32
* E3 ubiquitin-protein ligase MARCH5 (MARCH5, K10660): human MARCHF5
* E3 ubiquitin-protein ligase NHLRC1 (NHLRC1, K10602): human NHLRC1
* E3 ubiquitin-protein ligase RNFT1 (RNFT1, K22379): human RNFT1
* E3 ubiquitin-protein ligase RNF13 (RNF13, RZF, K15692): human RNF13; Arabidopsis AT1G22670, AT1G35625, AT1G35630, AT1G71980, AT4G09560, RMR1
* E3 ubiquitin-protein ligase RNF6 (RNF6, K22753): human RNF6
* E3 ubiquitin-protein ligase FANCL (FANCL, PHF9, K10606): human FANCL; Arabidopsis AT5G65740
* E3 ubiquitin-protein ligase Mdm2 (MDM2, K06643): human MDM2
* E3 ubiquitin-protein ligase RFWD2 (RFWD2, COP1, K10143): human COP1; Arabidopsis COP1, RUP2, RUP1
* E3 ubiquitin-protein ligase RFWD3 (RFWD3, K15691): human RFWD3; Arabidopsis AT5G03450
* E3 ubiquitin-protein ligase RNF114 (RNF114, K15697): human RNF114
* E3 ubiquitin-protein ligase Praja2 (PJA2, K10634): human PJA2
* E3 ubiquitin-protein ligase mind-bomb (MIB, K10645): human MIB2, MIB1
* tripartite motif-containing protein 13 (TRIM13, K12003): human TRIM13
* E3 ubiquitin-protein ligase RNF152 (RNF152, K15705): human RNF152
* E3 ubiquitin-protein ligase UHRF1 (UHRF1, NP95, K10638): human UHRF1; Arabidopsis VIM5, VIM1, VIM4, VIM2, ORTHL, VIM3
* E3 ubiquitin-protein ligase RNF213 (RNF213, K22754): human RNF213
* E3 ubiquitin-protein ligase RNF38/44 (RNF38_44, K19041): human RNF38, RNF44
* E3 ubiquitin-protein ligase RNF133 (RNF133, K15702): human RNF133
* E3 ubiquitin-protein ligase UBR3 (UBR3, K11978): human UBR3
* E3 ubiquitin-protein ligase MYLIP (MYLIP, MIR, K10637): human MYLIP
* E3 ubiquitin-protein ligase HOS1 (HOS1, K16278): Arabidopsis HOS1
* E3 ubiquitin-protein ligase RNF10 (RNF10, K26979): human RNF10; budding yeast MAG2; Arabidopsis AT3G26730
* tripartite motif-containing protein 37 (TRIM37, MUL, K10608): human TRIM37
* E3 ubiquitin-protein ligase makorin (MKRN, K15687): human MKRN1, MKRN2, MKRN3; Arabidopsis AT3G08505
* E3 ubiquitin-protein ligase Arkadia (RNF111, K10635): human RNF111
* E3 ubiquitin-protein ligase ATL10/75/76/77/78 (ATL76S, K19040): Arabidopsis AT1G49200, AT1G49210, AT1G49220, AT1G49230, AT3G18773
* E3 ubiquitin-protein ligase RNF139 (RNF139, TRC8, K15703): human RNF139
* E3 ubiquitin-protein ligase RNF165 (RNF165, K17821): human ARK2C
* E3 ubiquitin-protein ligase KEG (KEG, K16279): Arabidopsis KEG
* tripartite motif-containing protein 32 (TRIM32, HT2A, K10607): human TRIM32
* tripartite motif-containing protein 17 (TRIM17, K12007): human TRIM17
* E3 ubiquitin-protein ligase UNKL (UNKL, K23047): human UNKL
* E3 ubiquitin-protein ligase RNF146 (RNF146, K15700): human RNF146
* SWI/SNF-related matrix-associated actin-dependent regulator of chromatin subfamily A3 (SMARCA3, HLTF, K15711): human HLTF; Arabidopsis AT5G05130
* tripartite motif-containing protein 8 (TRIM8, K12001): human TRIM8
* E3 ubiquitin-protein ligase MARCH7 (MARCH7, AXOT, K10662): human MARCHF7
* tripartite motif-containing protein 5 (TRIM5, K10648): human TRIM5
* E3 ubiquitin-protein ligase Praja1 (PJA1, K10633): human PJA1
* E3 ubiquitin-protein ligase ATL41 (ATL41, K19038): Arabidopsis AT2G34000, AT2G42360
* E3 ubiquitin-protein ligase IpaH4.5 (ipaH4.5, K23830)
* E3 SUMO-protein ligase PIAS4 (PIAS4, K16065): human PIAS4
* E3 ubiquitin-protein ligase RNF182 (RNF182, K11983): human RNF182
* E3 ubiquitin-protein ligase RNF149 (RNF149, K15704): human RNF149
* E3 ubiquitin-protein ligase MGRN1 (MGRN1, K10604): human MGRN1
* E3 ubiquitin-protein ligase ZNRF4 (ZNRF4, K15715): human ZNRF4
* tripartite motif-containing protein 28 (TRIM28, TIF1B, K08882): human TRIM28
* E3 ubiquitin-protein ligase Jade-2 (JADE2, K22155): human JADE2
* U-box gene family group I (PUB2S, K27970): Arabidopsis PUB18, AT1G23030, AT1G24330, PUB45, PUB17, PUB26, PUB19, CMPG1, AT1G67530, AT1G71020, PUB4, PUB23, AT3G01400, AT3G02840, AT3G03440, PUB9, PUB24, PUB29, PUB25, AT3G49810, PUB22, AT3G54790, AT4G12710, AT4G16490, PUB8, AT4G36550, SAUR21, AT5G09800, AT5G37490, PUB15, AT5G58680, CMPG2, AT5G65920, AT5G67340
* E3 ubiquitin-protein ligase listerin (LTN1, K22377): human LTN1; budding yeast RKR1; Arabidopsis AT5G58410
* E3 ubiquitin-protein ligase MARCH1/8 (MARCH1_8, K10656): human MARCHF8, MARCHF1
* tripartite motif-containing protein 38 (TRIM38, K12014): human TRIM38
* STIP1 homology and U-box containing protein 1 (STUB1, CHIP, K09561): human STUB1; Arabidopsis CHIP
* E3 ubiquitin-protein ligase IpaH7.8 (ipaH7.8, K23834)
* E3 ubiquitin-protein ligase RGLG (RGLG, K16280): Arabidopsis AT1G67800, RGLG4, RGLG1, RGLG2, RGLG3
* E3 ubiquitin-protein ligase AIP2 (AIP2, K16274): Arabidopsis AIP2
* peroxin-2 (PEX2, PXMP3, K06664): human PEX2; budding yeast PEX2; Arabidopsis TED3
* E3 ubiquitin-protein ligase BRE1 (BRE1, K10696): human RNF20, RNF40; budding yeast BRE1; Arabidopsis HUB2, HUB1
* peroxin-10 (PEX10, K13346): human PEX10; budding yeast PEX10; Arabidopsis PEX10
* TNF receptor-associated factor 6 (TRAF6, K03175): human TRAF6
* Equid alphaherpesvirus E3 ubiquitin-protein ligase ICP0 (ORF63, K26509)
* E3 ubiquitin-protein ligase RNF145 (RNF145, K23789): human RNF145
* E3 ubiquitin-protein ligase RHA2 (RHA2, K16282): Arabidopsis RHA2A, RHA2B
* E3 ubiquitin-protein ligase RNF103 (RNF103, KF1, K15695): human RNF103
* CCR4-NOT transcription complex subunit 4 (CNOT4, NOT4, K10643): human CNOT4; budding yeast MOT2; Arabidopsis AT2G28540, AT3G45630, AT5G60170
* E3 ubiquitin-protein ligase DZIP3 (DZIP3, K10642): human DZIP3
* E3 ubiquitin-protein ligase complex SLX5-SLX8 subunit SLX8 (SLX8, K22646): budding yeast SLX8
* E3 ubiquitin-protein ligase SIS3 (SIS3, K16284): Arabidopsis SIS3
* ubiquitin conjugation factor E4 A (UBE4A, K10596): human UBE4A
* tripartite motif-containing protein 63 (TRIM63, MURF1, K10655): human TRIM63
* E3 ubiquitin-protein ligase NEURL3 (NEURL3, LINCR, K15689): human NEURL3
* E3 ubiquitin-protein ligase RNF180 (RNF180, K15708): human RNF180
* E3 ubiquitin-protein ligase MARCH6 (MARCH6, DOA10, K10661): human MARCHF6; budding yeast SSM4; Arabidopsis AT4G32670, CER9
* E3 ubiquitin-protein ligase IpaH0722 (ipaH0722, K23831)
* E3 ubiquitin-protein ligase CBL (CBL, K04707): human CBLC, CBL, CBLB
* V(D)J recombination-activating protein 1 (RAG1, K10628): human RAG1
* midline 2 (TRIM1, MID2, K10647): human MID2
* tripartite motif-containing protein 39 / bloodthirsty-related gene family protein (TRIM39, BTR, K12015): human TRIM39-RPP21, TRIM39
* E3 ubiquitin-protein ligase ATL4 (ATL4, K10663): Arabidopsis ATL4
* E3 ubiquitin-protein ligase KCMF1 (KCMF1, FIGC, K22376): human KCMF1
* breast cancer type 1 susceptibility protein (BRCA1, K10605): human BRCA1
* E3 ubiquitin-protein ligase RNF125 (RNF125, K12170): human RNF125
* E3 ubiquitin-protein ligase CCNP1IP1 (CCNB1IP1, HEI10, K10639): human CCNB1IP1; Arabidopsis HEI10
* tripartite motif-containing protein 41 (TRIM41, K12017): human TRIM41
* ligand of Numb protein X 3/4 (PDZRN3_4, LNX3_4, K15682): human PDZRN3, PDZRN4
* tripartite motif-containing protein 21 (TRIM21, SSA1, K10651): human TRIM21
* E3 ubiquitin-protein ligase MARCH4/9/11 (MARCH4_9_11, K10659): human MARCHF11, MARCHF4, MARCHF9
* E3 ubiquitin-protein ligase RNF166 (RNF166, K17044): human RNF166
* E3 ubiquitin-protein transferase RMND5 (RMND5, K23333): human RMND5B, RMND5A; budding yeast RMD5; Arabidopsis AT2G22690, AT4G37880, AT5G09630
* E3 ubiquitin-protein ligase RNF4 (RNF4, K22651): human RNF4; Arabidopsis AT3G07200, AT5G48655
* tripartite motif-containing protein 56 (TRIM56, K12026): human TRIM56
* BTB/POZ domain-containing protein KCTD11 (KCTD11, K21920): human KCTD11
* RNA-binding protein MEX3 (MEX3, RKHD, K15686): human MEX3D, MEX3C, MEX3B, MEX3A
* E3 ubiquitin-protein ligase RAD18 (RAD18, K10627): human RAD18; budding yeast RAD18
* E3 ubiquitin-protein ligase RNF135 (RNF135, K16272): human RNF135
* E3 ubiquitin-protein ligase MARCH10 (MARCH10, K10665): human MARCHF10
* E3 ubiquitin-protein ligase RNF8 (RNF8, K10667): human RNF8
* tripartite motif-containing protein 24 (TRIM24, TIF1A, K08881): human TRIM24
* tripartite motif-containing protein 31 (TRIM31, K12011): human TRIM31
* E3 ubiquitin-protein ligase NRDP1 (RNF41, NRDP1, K11981): human RNF41
* ubiquitin conjugation factor E4 B (UBE4B, UFD2, K10597): human UBE4B; budding yeast UFD2; Arabidopsis AT5G15400
* E3 ubiquitin-protein ligase TTC3 (TTC3, K15712): human TTC3
* RING/U-box domain-containing protein (XERICO, K16285): Arabidopsis AT1G24580, AT1G67856, XERICO
* E3 ubiquitin-protein ligase complex SLX5-SLX8 subunit SLX5 (SLX5, K22645): budding yeast SLX5
* tripartite motif-containing protein 16 (TRIM16, K12006): human TRIM16
* E3 ubiquitin-protein ligase synoviolin (SYVN1, HRD1, K10601): human SYVN1; budding yeast HRD1; Arabidopsis Hrd1B, Hrd1A
* E3 ubiquitin-protein ligase DRIP (DRIP, K16277): Arabidopsis DRIP1, DRIP2, AT3G23060
* E3 ubiquitin-protein ligase Topors (TOPORS, K10631): human TOPORS
* tripartite motif-containing protein 71 (TRIM71, K12035): human TRIM71
* E3 ubiquitin-protein ligase BAH (BAH, NLA, K16275): Arabidopsis NLA, AT2G38920
* ORC ubiquitin ligase 1 (OBI1, K24091): human OBI1
* transcription factor E4F1 / E3 ubiquitin-protein ligase (K22401): human E4F1
* protein neuralized (NEUR, K01931): human NEURL1B, NEURL1
* E3 ubiquitin-protein ligase ZFP91 (ZFP91, K25175): human ZFP91
* E3 ubiquitin-protein ligase UBR1 (UBR1, K10625): human UBR1; budding yeast UBR1
* E3 ubiquitin-protein ligase RFI2 and related proteins (RFI2, K28593): Arabidopsis AT2G15260, RFI2, AT3G05545, AT4G13490
* E3 ubiquitin-protein ligase ATL7/58/59 (ATL7_58_59, K19039): Arabidopsis AT1G33480, AT4G10150, AT4G10160
* E3 ubiquitin-protein ligase UBR7 (UBR7, K11979): human UBR7; Arabidopsis AT4G23860
* E3 ubiquitin-protein ligase BIG BROTHER and related proteins (BB, K19045): Arabidopsis AT3G19910, AT3G47180, BB
* Alphabaculovirus E3 ubiquitin-protein ligase IE2 (IE2, K26452)
* Kip1 ubiquitination-promoting complex protein 1 (KPC1, RNF123, K12169): human RNF123; Arabidopsis RKP
* ligand of Numb protein X 1/2 (LNX1_2, K10692): human LNX2, LNX1
* E3 ubiquitin-protein ligase RNF5/185 (RNF5_185, K10666): human RNF5, RNF185; Arabidopsis AT1G19310, AT2G23780, AT3G58030, RMA1, RMA3, RMA2
* E3 ubiquitin-protein ligase RNF128 (RNF128, GRAIL, K10629): human RNF128
* E3 ubiquitin-protein ligase SIAH2 (SIAH2, K08742): human SIAH2
* Orthopoxvirus E3 ubiquitin-protein ligase p28 (p28, K26506)
* tripartite motif-containing protein 11 (TRIM11, K10650): human TRIM11
* E3 ubiquitin-protein ligase LRSAM1 (LRSAM1, K10641): human LRSAM1
* E3 ubiquitin-protein ligase XIAP (XIAP, BIRC4, K04725): human XIAP
* U-box domain-containing protein 9 (PUB9, K27971): Arabidopsis PUB9
* E3 ubiquitin-protein ligase SH3RF (SH3RF, POSH, K12171): human SH3RF2, SH3RF3, SH3RF1
* E3 ubiquitin-protein ligase SDIR1 (SDIR1, K16283): Arabidopsis SDIR1
* E3 ubiquitin-protein ligase RNF170 (RNF170, K15707): human RNF170; Arabidopsis AT1G22510, AT1G72175
* midline 1 (TRIM18, MID1, K08285): human MID1
* E3 ubiquitin-protein ligase RNF115/126 (RNF115_126, K11982): human RNF115, RNF126; Arabidopsis AT1G55530, AT1G60360, RHC2A, RHC1A, AT3G19950, RDUF1, AT3G56580, ATCRT1, RDUF2
* E3 ubiquitin-protein ligase RNF186 (RNF186, K25214): human RNF186
* E3 ubiquitin-protein ligase RNF1/2 (RNF1_2, K10695): human RING1, RNF2; Arabidopsis RING1B, RING1A
* U-box domain-containing protein 5 (UBOX5, UIP5, K10600): human UBOX5
* tripartite motif-containing protein 27 (TRIM27, RFP, K12009): human TRIM27
* transmembrane E3 ubiquitin-protein ligase (TUL1, FLY1_2, K23788): budding yeast TUL1; Arabidopsis AT2G20650, AT4G28370
* E3 ubiquitin-protein ligase RBBP6 (RBBP6, K10624): human RBBP6; Arabidopsis AT4G17410, AT5G47430
* E3 ubiquitin-protein ligase RNF157 (RNF157, K25192): human RNF157
* E3 ubiquitin-protein ligase UHRF2 (UHRF2, NIRF, K15713): human UHRF2

[History]
* EC 2.3.2.27 created 2015, modified 2017

[References]
* Eisele F and Wolf DH. Degradation of misfolded protein in the cytoplasm is mediated by the ubiquitin ligase Ubr1. FEBS Lett 582:4143-6 (2008) PMID:19041308
* Metzger MB et al. HECT and RING finger families of E3 ubiquitin ligases at a glance. J Cell Sci 125:531-7 (2012) PMID:22389392
* Plechanovova A et al. Structure of a RING E3 ligase and ubiquitin-loaded E2 primed for catalysis. Nature 489:115-20 (2012) PMID:22842904
* Pruneda JN et al. Structure of an E3:E2~Ub complex reveals an allosteric mechanism shared among RING/U-box ligases. Mol Cell 47:933-42 (2012) PMID:22885007
* Metzger MB et al. RING-type E3 ligases: master manipulators of E2 ubiquitin-conjugating enzymes and ubiquitination. Biochim Biophys Acta 1843:47-60 (2014) PMID:23747565
